# hsa-miR-5682

Organism: Homo sapiens
Source: DIANA-TarBase

Experimentally supported targets (99):
KIAA1586 PEG3 TMEM184C TSPAN8 ZSWIM7 LGALSL PI15 DCAF12 ELN P3H1 YWHAG ADGRV1 BMF POLR3C INO80D ACVR2A SESTD1 ACAD11 ATXN1L COL5A2 KCNJ6 SF3B1 NBEA VEGFA RHOB
SMG1 COL3A1 TMEM178B SLC23A2 WDR75 FNDC3B COL6A3 CRCP MAGEH1 COL1A1 SYT7 CTNNB1 PBX1 COL15A1 DYNLT1 SLC38A2 NFS1 SLC25A37 TET3 ATP5MC3 SCNN1A XKR7 RICTOR RALGPS1 EMP1
ATAD2B CEP85L SLC39A9 DDX3Y CALM3 ZFP36L1 C9orf72 YBX3 MAP3K2 CASP3 TPM1 PTCH1 HNRNPF OTULIN ZBED5 TET2 ADSL SLC35B4 CBX6 CCNT2 MMP16 CBX1 CCPG1 HBP1 EIF3J
SPARC CEMIP2 BTBD7 KCTD5 COL27A1 DLG1 EIF3F PGM3 COL5A1 ENO2 HS2ST1 MTMR9 PPP1R15B RERE AARS1 ELOVL4 BTBD6 AMMECR1L ME3 CRIM1 PPP3R1 PCGF3 SBNO1 NPC1
